Organism: Drosophila melanogaster

Steps in order:

Step 1: Binding
DILP2 [extracellular] + DIR {form 3} [plasma membrane (integral to plasma membrane)] -> DILP2:DIR [plasma membrane]
Where:
  DILP2 = complex of DILP2A, DILP2B
  DIR {form 3} = complex of DIR (InR), DIR (InR)
  DILP2:DIR = complex of DILP2, DIR {form 3}
Evidence (PubMed): 8628319, 18226095, 17988211, 18682271, 17373657
Followed by: step 2

Step 2: Autophosphorylation
DIR {form 3} -> DIR {form 5}
Takes place in: plasma membrane (integral to plasma membrane)
Where:
  DIR {form 5} = complex of DIR_p (InR) {phosphorylated at 1978, phosphorylated at 1941, phosphorylated at 1957}, DIR_p (InR) {phosphorylated at 1957, phosphorylated at 1941, phosphorylated at 1978}
Evidence (PubMed): 18226095
Followed by: step 3, step 6

Step 3: Binding
DIR {form 2} [plasma membrane (integral to plasma membrane)] + Chico [cytosol] -> DIR:Chico {form 2} [plasma membrane]
Where:
  DIR {form 2} = complex of DIR_p (InR) {phosphorylated at 1978, phosphorylated at 1957, phosphorylated at 1941}, DIR_p (InR) {phosphorylated at 1978, phosphorylated at 1957, phosphorylated at 1941}
  DIR:Chico {form 2} = complex of Chico, DIR {form 2}
Evidence (PubMed): 17412549, 18226095, 17988211, 19159343
Followed by: step 4

Step 4: Phosphorylation reaction
Chico -> Chico_p {phosphorylated}
Takes place in: plasma membrane (extrinsic to internal side of plasma membrane)
Catalysed by: DIR {form 4} [plasma membrane (integral to plasma membrane)]
Where:
  DIR {form 4} = complex of DIR_p (InR) {phosphorylated at 1978, phosphorylated at 1957, phosphorylated at 1941}, DIR_p (InR) {phosphorylated at 1941, phosphorylated at 1978, phosphorylated at 1957}
Evidence (PubMed): 17373657
Followed by: step 5

Step 5: Binding
dPI3K [cytosol] + Chico_p {phosphorylated} [plasma membrane (extrinsic to internal side of plasma membrane)] -> DIR:Chico_p:dPI3K [plasma membrane]
Where:
  dPI3K = complex of dp110 (Pi3K92E), p60 (Pi3K21B)
  DIR:Chico_p:dPI3K = complex of DIR {form 2}, Chico_p {phosphorylated}, dPI3K
Evidence (PubMed): 17412549, 18226095, 17373657

Step 6: Binding
DIR {form 2} [plasma membrane (integral to plasma membrane)] + dPI3K [cytosol] -> DIR:dPI3K [plasma membrane]
Where:
  DIR:dPI3K = complex of DIR {form 1}, dPI3K
  DIR {form 1} = complex of DIR_p (InR) {phosphorylated at 1978, phosphorylated at 1957, phosphorylated at 1941}, DIR_p (InR) {phosphorylated at 1957, phosphorylated at 1941, phosphorylated at 1978}
Evidence (PubMed): 19159343, 18226095, 17373657, 17412549, 17988211, 8628319

Participating genes (sub-pathways included) (20): Akt, Ilp2, InR, Pdk1, Pi3K21B, Pi3K92E, Pten, Rheb, S6k, Tctp, Thor, Tsc1, chico, eIF4A, eIF4E1, eIF4G1, foxo, gig, mTor, melt
Homo sapiens genes: IGS_0000040, IGS_0000056, IMR_0003029, PDPK1

Pathway: Insulin receptor signaling (D. melanogaster) ( Insulin receptor signaling (D. melanogaster) )
INOH (Pathway Commons 12) MI0037125; GO: insulin receptor signaling pathway (GO:0008286)

Sub-pathways:
- AKT(PKB)-TOR signaling ( Insulin receptor signaling (D. melanogaster) )
- AKT(PKB)-FOXO signaling ( Insulin receptor signaling (D. melanogaster) )

Evidence (PubMed): 18682271, 17412549, 18226095, 17373657, 19159343